# Ttr
Organism: Mus musculus
Protein name: Transthyretin

Receptors in cell-cell communication lists:
1. Ager (Advanced glycation end product-specific receptor): listed by NicheNet v1, Yuzwa 2016; predicted
2. Ddr1 (Epithelial discoidin domain-containing receptor 1): listed by NicheNet v1, Yuzwa 2016; predicted
3. Il7r (Interleukin-7 receptor subunit alpha): listed by NicheNet v1, Yuzwa 2016; predicted
4. Lrp2 (Low-density lipoprotein receptor-related protein 2): listed by NicheNet v1, Yuzwa 2016; predicted
5. Ngfr (Tumor necrosis factor receptor superfamily member 16): listed by LIANA mouse consensus, NicheNet v1; predicted
6. Adra1b (Alpha-1B adrenergic receptor): listed by Yuzwa 2016
7. Derl1 (Derlin-1): listed by Yuzwa 2016
8. Fgfr1 (Fibroblast growth factor receptor 1): listed by Yuzwa 2016
9. Gabbr1 (Gamma-aminobutyric acid type B receptor subunit 1): listed by Yuzwa 2016
10. Inpp5k (Inositol polyphosphate 5-phosphatase K): listed by NicheNet v1; predicted
11. Itga2 (Integrin alpha-2): listed by Yuzwa 2016
12. Itgb5 (Integrin beta-5): listed by Yuzwa 2016
13. Ncoa3 (Nuclear receptor coactivator 3): listed by Yuzwa 2016
14. OR3A2: listed by Yuzwa 2016
15. Or2t6: listed by Yuzwa 2016
16. Or8d2: listed by Yuzwa 2016
17. Robo3 (Roundabout homolog 3): listed by Yuzwa 2016
18. Ryr1 (Ryanodine receptor 1): listed by Yuzwa 2016
19. Ryr2 (Ryanodine receptor 2): listed by Yuzwa 2016
20. Slc1a5 (Neutral amino acid transporter B(0)): listed by Yuzwa 2016
21. Stra6 (Receptor for retinol uptake STRA6): listed by NicheNet v1; predicted
22. Thrap3 (Thyroid hormone receptor-associated protein 3): listed by Yuzwa 2016